MNXR189950: CDP-diacylglycerol--glycerol-3-phosphate 1-phosphatidyltransferase

Reaction: CMP + H(+) + a 1,2-diacyl-sn-glycero-3-phospho-(1'-sn-glycero-3'-phosphate) = a CDP-1,2-diacyl-sn-glycerol + sn-glycerol 3-phosphate
Mass and charge balanced.
EC numbers: 2.7.8.5 (CDP-diacylglycerol--glycerol-3-phosphate 1-phosphatidyltransferase)

The same reaction in each source database:
- Rhea 12593: a CDP-1,2-diacyl-sn-glycerol + sn-glycerol 3-phosphate = a 1,2-diacyl-sn-glycero-3-phospho-(1'-sn-glycero-3'-phosphate) + CMP + H(+)
